Radiation triggers inflammatory response through classical and non classical pathways
Research on the mechanisms of natural products in radiation protection. Xiaoxue Li, et al. Front Bioeng Biotechnol. 2025;13(NA). PMC12415057, F3

Radiation triggers inflammatory response through classical and non classical pathways. The classical pathway activates NF-κB via the TLR4/MyD88/IKK complex cascade, upregulating the expression of pro-inflammatory factors such as TNF-α and IL-6; the non-classical pathway promotes the secretion of IL-1β and CXCL8/IL-8 through the activation of the cGAS-STING pathway and endoplasmic reticulum stress sensing; Created in https://BioRender.com

Candidate Homo sapiens genes, from OCR of the figure and alias matching: MYD88, TLR4, NLRP3, TNF, MAVS
